An enzyme

Reaction:
dammarenediol-II + [reduced NADPH---hemoprotein reductase] + O2 = protopanaxadiol + [oxidized NADPH---hemoprotein reductase] + H2O

Reactions in KEGG:
Dammarenediol-II + [Reduced NADPH---hemoprotein reductase] + Oxygen <=> Protopanaxadiol + [Oxidized NADPH---hemoprotein reductase] + H2O (R10540)

Substrates:
dammarenediol-II; [reduced NADPH---hemoprotein reductase]; O2

Products:
protopanaxadiol; [oxidized NADPH---hemoprotein reductase]; H2O

Pathways:
Biosynthesis of various plant secondary metabolites (map00999)
Biosynthesis of secondary metabolites (map01110)

Name of this enzyme: dammarenediol 12-hydroxylase
EC 1.14.14.120
Class: Oxidoreductases > Acting on paired donors, with incorporation or reduction of molecular oxygen > With reduced flavin or flavoprotein as one donor, and incorporation of one atom of oxygen into the other donor
Systematic name: dammarenediol-II,[reduced NADPH---hemoprotein reductase]:oxygen oxidoreductase (12beta-hydroxylating)
Also called: protopanaxadiol synthase; CYP716A47

Comment:
A cytochrome P-450 (heme-thiolate) protein isolated from ginseng (Panax ginseng). Involved in the biosynthetic pathway of ginsenosides.

Orthologs:
dammarenediol 12-hydroxylase (CYP716A47, PPDS, K20545)

History:
EC 1.14.14.120 created 2013 as EC 1.14.13.183, transferred 2018 to EC 1.14.14.120

References:
Han JY et al. The Cyt P450 enzyme CYP716A47 catalyzes the formation of protopanaxadiol from dammarenediol-II during ginsenoside biosynthesis in Panax ginseng. Plant Cell Physiol 52:2062-73 (2011) PMID:22039120
